AIG1: pathway-derived functional interactions
Reactome functional interaction network. Organism: Homo sapiens.

AIG1 is acted on by [expression control] HNF4A.